Slc9a2 (MGI:MGI:105075)
GO-CAM causal activity model. Organism: Mus musculus.

Annotated activities:
- Slc9a2 acts causally upstream of or within intracellular protein localization [mutant phenotype: PMID 15800055]
- Slc9a2 acts causally upstream of or within sodium ion transport [direct assay: PMID 10666043]
- Slc9a2 acts causally upstream of or within regulation of pH [direct assay: PMID 10666043]
- Slc9a2 has sodium:proton antiporter activity [direct assay: PMID 10666043]
Other statements:
- Slc9a2 (located in brush border) [author statement supported by traceable reference: PMID 10666043]